ednrab (ZFIN:ZDB-GENE-040426-2364)
GO-CAM causal activity model. Organism: Danio rerio.

Annotated activities:
- ednrab acts causally upstream of or within cartilage development [PMID 25772936]
- ednrab acts causally upstream of or within cardioblast migration to the midline involved in heart rudiment formation [PMID 23951404]
- ednrab acts causally upstream of or within embryonic viscerocranium morphogenesis [PMID 23951404]